Thioredoxin domain containing
Organism: Homo sapiens
Source: HGNC, mainclass

Members (17):
- ERP44, NME8, NME9, PDIA6, TMX1, TMX2, TMX3, TMX4, TXNDC11, TXNDC12, TXNDC15, TXNDC16, TXNDC17, TXNDC2, TXNDC5, TXNDC8, TXNDC9